A biochemical reaction

Equation:
trans,trans-Farnesyl diphosphate + H2O <=> (+)-epi-alpha-Bisabolol + Diphosphate

Compounds:
* H2O (C00001, H2O)
* Diphosphate (C00013, H4P2O7)
* trans,trans-Farnesyl diphosphate (C00448, C15H28O7P2)
* (+)-epi-alpha-Bisabolol (C20479, C15H26O)

Substrate-product pairs:
* trans,trans-Farnesyl diphosphate / (+)-epi-alpha-Bisabolol (RC03102)

Pathways:
* Sesquiterpenoid and triterpenoid biosynthesis (map00909)

This reaction is (2E,6E)-farnesyl-diphosphate diphosphate-lyase (cyclizing, (+)-epi-alpha-bisabolol-forming).
KEGG reaction R10274

Enzymes:
* (+)-epi-alpha-bisabolol synthase (EC 4.2.3.138)

Orthologs:
* (+)-epi-alpha-bisabolol synthase (TPS8, K21984)

Cross-references:
* RHEA: 34506
